Candidate Homo sapiens genes, from OCR of the figure and alias matching: EGFR, IL4, PTGS2, INS, ALB, IL6, ATP12A, GCG, CXCL8, ADIPOQ, MUC5AC, VEGFA, TNF

Caption: A sub-network including 12 hub-bottleneck nodes and two seeds of clusters 1 and 2. The nodes have been laid out based on degree value
Paper: Highlighted role of “IL17 signaling pathway” in gastroesophageal reflux disease . Mona Zamanian Azodi, et al. Gastroenterol Hepatol Bed Bench. 2020 Winter;13(Suppl1):S68-S74. PMC7881399, F3
Pathway figure: Sub-network including 12 hub-bottleneck nodes and two seeds of clusters 1 and 2
